Xamoterol
Homo sapiens, Comparative Toxicogenomics Database, MeSH D017307

Xamoterol results in increased phosphorylation of protein:
- ATF1, CREB1, MAPK1, MAPK3 (PMID 16671086)

Interactions in context:
- Xamoterol binds to and results in increased activity of ADRB1 protein (PMID 11562432)

Effects on cell and tissue processes:
- [Xamoterol co-treated with Digoxin] affects regulation of heart rate, in Heart (PMID 7484490)
- Xamoterol results in increased regulation of heart rate, in Cardiovascular System (PMID 10367588)
